Pathway: protoporphyrin-IX biosynthesis
Organism: Clostridium botulinum (strain Loch Maree / Type A3)

Class: Porphyrin-containing compound metabolism

Sub-pathway: coproporphyrinogen-III from 5-aminolevulinate
Step 2 of 4: Porphobilinogen deaminase, gene hemC (CLK_0358), UniProt B1KY15, EC 2.5.1.61
  4 porphobilinogen + H2O = hydroxymethylbilane + 4 NH4(+) [RHEA:13185]
  Cofactors: dipyrromethane
  Function: Tetrapolymerization of the monopyrrole PBG into the hydroxymethylbilane pre-uroporphyrinogen in several discrete steps.
  Evidence for the pathway: by sequence model
